Ginsenoside Rb1 alleviates ventricular remodeling in HF by regulating the Twist1/PGC-1A/PPARA signaling pathway
Ginsenoside Rb1 Ameliorates Heart Failure Ventricular Remodeling by Regulating the Twist1/PGC-1α/PPARα Signaling Pathway. Ziwei Zhou, et al. Pharmaceuticals (Basel). 2025 Apr;18(4). PMC12030147, F9

Ginsenoside Rb1 alleviates ventricular remodeling in HF by regulating the Twist1/PGC-1α/PPARα signaling pathway. In the hearts of rats with HF, there is an increase in the expression of cTnT and ACTN2. Additionally, there is an elevation in atrial and ventricular pressures, accompanied by an increased secretion of ANP and BNP. Myocardial cell damage occurs, inhibiting glucose transport (reduced GLUT4 synthesis), leading to mitochondrial dysfunction. This dysfunction manifests as a decrease in MMP, reduced ATP synthesis, and decreased ETC productivity efficiency, resulting in disordered energy metabolism. Furthermore, an abnormally high expression of Twist1 is observed, which inhibits the expression of PGC-1α, PPARα, and PPARγ, thereby exacerbating cardiac injury

Automatic matches of the figure's words to Homo sapiens gene names (unchecked): NPPA, NPPB, SLC2A4, MMP1, MMP2, MMP3, MMP7, MMP8, MMP9, MMP10, MMP11, MMP12, MMP13, MMP14, MMP15, MMP16, MMP17, MMP19, MMP20, MMP21, MMP23B, MMP24, MMP25, MMP26, MMP27, MMP28, PPARGC1A, ATP8A2, RB1, RBM45
